ITM2B (integral membrane protein 2B)
Signalling relations curated in SPIKE. Organism: Homo sapiens.

- Interacts with: BCL2 [PMID 12082633]